Organism: Homo sapiens

Complexes listed under this subunit:
1. ELOC, [this subunit], SOCS4 [PDB; PDB:2izv]
2. VHL, PTK2, ELOC, [this subunit] [PDB; PDB:7pi4]
3. ELOC, [this subunit], SPSB3, CGAS [PDB; PDB:8okx]
4. ELOC, [this subunit], ASB7, LZTS1 [PDB; PDB:8y1u]
5. CKB x2, ELOC, [this subunit], ASB9 [PDB; PDB:6v9h]
6. EPOP, ELOC, [this subunit] [KEGG-MEDICUS, PDB; PDB:9laf]
7. ELOC, [this subunit], CUL5, PCMTD1, RNF7 [PDB; PDB:9oma]
8. BCL2, VHL, ELOC, [this subunit] [PDB; PDB:8fy2, PDB:8fy1]
9. VHL, ELOC, [this subunit], CDO1 [PDB; PDB:8vl9, PDB:8vlb]
10. VHL, ELOC, [this subunit], EPAS1 [PDB; PDB:6i7r, PDB:6bvb]
11. Elongin E3-Cul-5: ELOC, [this subunit], CUL5, RNF7 [SIGNOR]
12. VHL, BCL2L1, ELOC, [this subunit] [PDB; PDB:6zhc, PDB:8fy0]
13. VHL x4, RIPK1 x4, ELOC x4, [this subunit] x4 [PDB; PDB:7cjb]
14. VHL x2, FKBP5 x2, ELOC x2, [this subunit] x2 [PDB; PDB:8pc2]
15. ELOC x2, [this subunit] x2, KLHDC2 x2 [PDB; PDB:8sh2, PDB:8ebn]
16. ELOC x2, [this subunit] x2, ASB9 x2 [PDB, hu.MAP2; PDB:3zkj, PDB:3zng]
17. KRAS x2, VHL x2, ELOC x2, [this subunit] x2 [PDB; PDB:8qw6, PDB:8qw7, PDB:8qvu]
18. PRAME-ElonginBC ubiquitin ligase: PRAME, ELOC, [this subunit] [CORUM; PMID 21822215]
19. VHL-VDU1-TCEB1-TCEB2 complex: VHL, ELOC, [this subunit], USP33 [CORUM, Compleat; PMID 11739384]
20. Cullin-RING E3 ubiquitin ligase complex: ELOC, [this subunit], CUL5, ASB9 [CORUM, hu.MAP; PMID 23837592]
21. SOCS2 x6, ELOC x6, [this subunit] x6 [PDB; PDB:2c9w, PDB:7zlr, PDB:7zlm, PDB:7zlo, PDB:6i4x, PDB:7m6t, PDB:7zls, PDB:7zln]
22. Ubiquitin E3 ligase (ASB2, TCEB1, TCEB2, CUL5, RNF7): ELOC, [this subunit], CUL5, ASB2, RNF7 [CORUM, Compleat; PMID 16325183]
23. Ubiquitin E3 ligase (ASB1, TCEB1, TCEB2, CUL5, RNF7): ELOC, [this subunit], CUL5, RNF7, ASB1 [CORUM, Compleat; PMID 16325183]
24. Ubiquitin E3 ligase (ASB6, TCEB1, TCEB2, CUL5, RNF7): ELOC, [this subunit], CUL5, ASB6, RNF7 [CORUM, Compleat; PMID 16325183]
25. Ubiquitin E3 ligase (ASB7, TCEB1, TCEB2, CUL5, RNF7): ELOC, [this subunit], CUL5, ASB7, RNF7 [CORUM, Compleat; PMID 16325183]
26. Ubiquitin E3 ligase (ASB12, TCEB1, TCEB2, CUL5, RNF7): ELOC, [this subunit], ASB12, CUL5, RNF7 [CORUM, Compleat; PMID 16325183]
27. BRD4 x2, VHL x2, ELOC x2, [this subunit] x2 [PDB; PDB:8beb, PDB:5t35, PDB:7znt, PDB:8bds, PDB:7khh, PDB:8bdt, PDB:8ymb, PDB:6sis]
28. HT_DM_Cluster61: SOCS7, SOCS6, SOCS1, RAB40AL, RAB40B, ELOC, [this subunit], RAB40A, SPSB4, SPSB1, RAB40C, SPSB2, KLHDC3 [Compleat; PMID 22036573]
29. HIF1alpha-VHL-ElonginB-ElonginC complex: VHL, ELOC, [this subunit], HIF1A [CORUM, PDB; PMID 12004076; PDB:4ajy, PDB:6gmr, PDB:1lqb, PDB:6gfx, PDB:1lm8]
30. VHL-TCEB1-TCEB2 complex: VHL x4, ELOC x4, [this subunit] x4 [CORUM, Compleat, PDB; PMID 11739384, 12004076; PDB:3zun, PDB:8bdj, PDB:8ei3, PDB:6gmx, PDB:8bdi, PDB:6gmq, PDB:3zrf, PDB:4w9f]

Subunit: ELOB